mmu-miR-409-5p
Mus musculus, miRTarBase

Content: experimentally tested microRNA to target interactions; genes are those of the organism named

Repressed targets with strong evidence (1):
- Plek (pleckstrin): Immunofluorescence, Luciferase reporter assay, qRT-PCR, Western blotting (site GAAUGGUUACCCAUAGGUAACC); PMID 31849582

Weak evidence from HITS-CLIP, PMID 21258322 (2):
Cdnf Tril

Weak evidence from HITS-CLIP, PMID 23142080 (2):
Itgb4, Zfp871

Weak evidence from HITS-CLIP, PMID 23597149 (1):
Dgkg
